1-(2-chloroethyl)-1-nitrosourea
organism not stated, Comparative Toxicogenomics Database, MeSH C017139

Effects on cell and tissue processes:
- 1-(2-chloroethyl)-1-nitrosourea results in increased cell death (PMID 18089819)
